Regulon: pdeL regulon
Organism: Escherichia coli K-12 MG1655
Source: CoryneRegNet 7
Regulator gene: b0315, DNA-binding transcriptional regulator/c-di-GMP phosphodiesterase PdeL

Activated targets (1):
- pdeL (b0315), DNA-binding transcriptional regulator/c-di-GMP phosphodiesterase PdeL: site TTCAATAAGTTTAGTCTTATTTAA, experimental (RegulonDB)
